Reaction class: C1a-C1a:C1z+*-*+C1z:*-*; C1x-C2x:*-*:C1z+C2y-C2y+C2y; C1y-C2y:*-*:C1a+C2y+C2y-C1a+C2y+C2y; C1z-C2y:C1a-*:C1x+C2y+N2x-C2x+C1z+N2x; C2y-C1y:*-*:C1b+C2y+C2y-C1b+C1z+C2y; C2y-C1z:*-C1a:C1a+C1z+C2y-C1a+C2y+C1y; N2x-N1x:*-*:C1y+C2y-C1y+C2y
KEGG reaction class RC01292 (atom-type changes at the reaction centre, the different atoms and the matched atoms)

## Substrate-product pairs
- Hydrogenobyrinate / Precorrin 8X

## Reactions
- Precorrin 8X <=> Hydrogenobyrinate (R05177)

## Pathways
- Porphyrin metabolism (rn00860)
- Metabolic pathways (rn01100)
- Biosynthesis of cofactors (rn01240)

## Orthologs
- precorrin-8X/cobalt-precorrin-8 methylmutase [EC:5.4.99.61 5.4.99.60] (K06042)
